Category: Cell-Cell Contact
Organism: Homo sapiens
Source: CellChatDB, category

Members (369):
- ABCA1, ADGRA2, ADGRB1, ADGRB2, ADGRB3, ADGRE2, ADGRE5, ADGRG1, ADGRG6, ADGRL1, ADGRL2, ADGRL3, ADORA1, ADORA2A, ADORA2B, ADORA3, ALCAM, APOA1, APOA2, APOB, APOBR, APOE, APP, C1QL1, C1QL2, C1QL3, C1QL4, CADM1, CADM3, CADM4, CD160, CD177, CD1D, CD200, CD200R1, CD209, CD22, CD226, CD244, CD274, CD276, CD28, CD34, CD38, CD4, CD40, CD40LG, CD44, CD46, CD47
- CD48, CD55, CD6, CD69, CD72, CD74, CD80, CD86, CD8A, CD8B, CD8B2, CD96, CD99, CD99L2, CDH1, CDH15, CDH2, CDH3, CDH4, CDH5, CEACAM1, CEACAM5, CEACAM6, CEACAM8, CLDN1, CLDN11, CLDN2, CLDN3, CLEC1B, CLEC2A, CLEC2B, CLEC2D, CLEC2L, CLSTN1, CLSTN2, CLSTN3, CNTN1, CNTN2, COL3A1, COL4A1, COL4A2, COL4A3, COL4A4, COL4A5, COL4A6, CR2, CRTAM, CSPG4, CTLA4, DAG1
- DCC, DLK1, DLL1, DLL3, DLL4, DSC1, DSC2, DSC3, DSCAM, DSG1, DSG2, DSG3, DSG4, EFNA1, EFNA2, EFNA3, EFNA4, EFNA5, EFNB1, EFNB2, EFNB3, EGFR, ENTPD1, EPB41L1, EPGN, EPHA1, EPHA2, EPHA3, EPHA4, EPHA5, EPHA7, EPHA8, EPHB1, EPHB2, EPHB3, EPHB4, EPHB6, ESAM, F11R, FCER2, FGFR1, FLRT1, FLRT2, FLRT3, GAST, GJA1, GJA3, GJA5, GJC1, GLG1
- GLYCAM1, GP1BA, HLA-A, HLA-B, HLA-C, HLA-DMA, HLA-DMB, HLA-DOA, HLA-DOB, HLA-DPA1, HLA-DPB1, HLA-DQA1, HLA-DQA2, HLA-DQB1, HLA-DRA, HLA-DRB1, HLA-DRB3, HLA-DRB4, HLA-DRB5, HLA-E, HLA-F, HLA-G, ICAM1, ICAM2, ICAM5, ICOS, ICOSLG, IGSF11, ITGAL, JAG1, JAG2, JAM2, JAM3, KIR2DL1, KIR2DL2, KIR2DL3, KIR2DS1, KIR2DS4, KIR3DL1, KIR3DL2, KIR3DL3, KIR3DS1, KLRB1, KLRC1, KLRC2, KLRG1, KLRK1, L1CAM, LAIR1, LAMA2
- LCK, LILRB1, LILRB2, LILRB4, LPAR1, LPAR2, LPAR3, LRFN4, LRFN5, LRRC4, LRRC4B, LRRC4C, LRRTM1, LRRTM2, LRRTM3, LRRTM4, MADCAM1, MAG, MICA, MICB, MMP2, MPZ, MPZL1, MRC1, NCAM1, NCAM2, NECTIN1, NECTIN2, NECTIN3, NECTIN4, NEGR1, NFASC, NLGN1, NLGN2, NLGN3, NOTCH1, NOTCH2, NOTCH3, NOTCH4, NRCAM, NRXN1, NRXN2, NRXN3, NTN1, NTN4, NTNG1, NTNG2, NTRK2, OCLN, PCDHA1
- PCDHA10, PCDHA11, PCDHA12, PCDHA13, PCDHA2, PCDHA3, PCDHA4, PCDHA5, PCDHA6, PCDHA7, PCDHA8, PCDHA9, PCDHAC1, PCDHAC2, PCDHB1, PCDHB10, PCDHB11, PCDHB12, PCDHB13, PCDHB14, PCDHB15, PCDHB16, PCDHB2, PCDHB3, PCDHB4, PCDHB5, PCDHB6, PCDHB7, PCDHB8, PCDHB9, PCDHGA1, PCDHGA10, PCDHGA11, PCDHGA12, PCDHGA2, PCDHGA3, PCDHGA4, PCDHGA5, PCDHGA6, PCDHGA7, PCDHGA8, PCDHGA9, PCDHGB1, PCDHGB2, PCDHGB3, PCDHGB4, PCDHGB5, PCDHGB6, PCDHGB7, PCDHGC3
- PCDHGC4, PCDHGC5, PDCD1, PDCD1LG2, PECAM1, PILRA, PILRB, PLXNA1, PLXNA2, PLXNA3, PLXNA4, PLXNB1, PLXNB2, PLXNB3, PLXNC1, PODXL, PRNP, PTPRC, PTPRD, PTPRF, PTPRM, PTPRS, PVR, RAET1E, RAET1G, RAET1L, RTN4R, SDC1, SDC2, SELE, SELL, SELP, SELPLG, SEMA4A, SEMA4C, SEMA4D, SEMA4G, SEMA5A, SEMA5B, SEMA6A, SEMA6B, SEMA6D, SEMA7A, SFTPD, SIGLEC1, SIRPG, SORL1, SPN, TAX1BP3, TENM1
- TENM2, TENM3, TENM4, TGM2, THY1, TIGIT, TMIGD3, TNFRSF14, TNFRSF21, TREML2, ULBP1, ULBP2, ULBP3, UNC5A, UNC5B, UNC5C, UNC5D, VCAM1, VSIR